Pathway: D-alanine degradation
Organism: Salmonella agona (strain SL483)

Class: Amino-acid degradation

Sub-pathway: NH(3) and pyruvate from D-alanine
Step 1 of 1: D-amino acid dehydrogenase, gene dadA (SeAg_B1330), UniProt B5F4E4, EC 1.4.99.-
  a D-alpha-amino acid + A + H2O = a 2-oxocarboxylate + AH2 + NH4(+) [RHEA:18125]
  Cofactors: FAD
